Organism: Bos taurus
Type: enzyme
General function: Involved in cell volume homeostasis

Associated metabolites
Chlorine

Protein: Chloride channel, nucleotide-sensitive, 1A (gene CLNS1A, UniProt Q1LZ90, BMDBP01873)